A KEGG ortholog group

Pathways
  ABC transporters (map02010)

Functional classification
  KEGG Orthology (KO) > Brite Hierarchies > Protein families: signaling and cellular processes > Transporters
  Enzymes > 7. Translocases > 7.4  Catalysing the translocation of amino acids and peptides > 7.4.2  Linked to the hydrolysis of a nucleoside triphosphate > 7.4.2.1  ABC-type polar-amino-acid transporter
  Transporters > ABC transporters, prokaryotic type > Phosphate and amino acid transporters > L-Cystine transporter

Name of this ortholog: L-cystine transport system ATP-binding protein
KEGG ortholog K16960
Symbol: tcyN
EC: 7.4.2.1

Genes in model organisms
  Bacillus subtilis subsp. subtilis 168: tcyN

Cross-references
  COG: COG1126
  GO: 0015424
  TC: 3.A.1.3.13

References
  Burguiere P et al. Three different systems participate in L-cystine uptake in Bacillus subtilis. J Bacteriol 186:4875-84 (2004) doi:10.1128/JB.186.15.4875-4884.2004
